# oxidoreductase (PA2280); also called arsH

Organism: Pseudomonas aeruginosa PAO1
Location: Cytoplasmic
Specific function: oxidoreductase activity, oxidoreductase activity, acting on NAD(P)H, quinone or similar compound as acceptor

## Gene Ontology
Function: oxidoreductase activity; oxidoreductase activity, acting on NAD(P)H, quinone or similar compound as acceptor